Organism: Pseudomonas syringae pv. syringae (strain B728a)

Sub-pathway: N-acetyl-alpha-D-glucosamine 1-phosphate from alpha-D-glucosamine 6-phosphate (route II)
Step 2 of 2: Bifunctional protein GlmU, gene glmU (Psyr_5119), UniProt Q4ZL26, EC 2.7.7.23, 2.3.1.157
  alpha-D-glucosamine 1-phosphate + acetyl-CoA = N-acetyl-alpha-D-glucosamine 1-phosphate + CoA + H(+) [RHEA:13725]
  N-acetyl-alpha-D-glucosamine 1-phosphate + UTP + H(+) = UDP-N-acetyl-alpha-D-glucosamine + diphosphate [RHEA:13509]
  Cofactors: Mg(2+)
  Location: Cytoplasm
  Evidence for the pathway: by sequence model

Sub-pathway: UDP-N-acetyl-alpha-D-glucosamine from N-acetyl-alpha-D-glucosamine 1-phosphate
Step 1 of 1: Bifunctional protein GlmU, gene glmU (Psyr_5119), UniProt Q4ZL26, EC 2.7.7.23, 2.3.1.157
  alpha-D-glucosamine 1-phosphate + acetyl-CoA = N-acetyl-alpha-D-glucosamine 1-phosphate + CoA + H(+) [RHEA:13725]
  N-acetyl-alpha-D-glucosamine 1-phosphate + UTP + H(+) = UDP-N-acetyl-alpha-D-glucosamine + diphosphate [RHEA:13509]
  Cofactors: Mg(2+)
  Location: Cytoplasm
  Function: Catalyzes the last two sequential reactions in the de novo biosynthetic pathway for UDP-N-acetylglucosamine (UDP-GlcNAc). The C-terminal domain catalyzes the transfer of acetyl group from acetyl coenzyme A to glucosamine-1-phosphate (GlcN-1-P) to produce N-acetylglucosamine-1-phosphate (GlcNAc-1-P), which is converted into UDP-GlcNAc by the transfer of uridine 5-monophosphate (from uridine 5-triphosphate), a reaction catalyzed by the N-terminal domain.
  Evidence for the pathway: by sequence model

Pathway: UDP-N-acetyl-alpha-D-glucosamine biosynthesis (nucleotide-sugar biosynthesis) in Pseudomonas syringae pv. syringae (strain B728a).
